Possible Homo sapiens genes, matched automatically to the figure's text: CYP2R1, CYP24A1, PTH, CYP27B1, FGF23
Possible Mus musculus genes, matched automatically to the figure's text: Cyp2r1, Pth, Cyp27b1, Fgf23

Caption: The metabolic pathway for vitamin D. CYP2R1 has been identified as a key vitamin D 25-hydroxylase. PTH, FGF23/klotho, and 1,25(OH)2D3 play key roles in the regulation of optimal levels of 1,25(OH)2D3. Only products of 1,25(OH)2D3 are represented for the C23 lactone pathway. See text for 25(OH)D products of the C23 lactone pathway.
Paper: Vitamin D: Metabolism, Molecular Mechanism of Action, and Pleiotropic Effects. Sylvia Christakos, et al. Physiol Rev. 2016 Jan;96(1):365-408. PMC4839493, F1
Pathway figure: The metabolic pathway for vitamin D
